Organism: Escherichia coli K-12 MG1655
Location: Cell inner membrane; Multi-pass membrane protein
General function: Involved in transporter activity
Specific function: Part of the binding-protein-dependent transport system for D-methionine and the toxic methionine analog alpha-methyl- methionine. Probably responsible for the translocation of the substrate across the membrane

Reactions
L-Methionine + Adenosine triphosphate + Water => Adenosine diphosphate + Phosphate + Hydrogen ion + L-Methionine + ADP
L-Methionine + Adenosine triphosphate + Water => Adenosine diphosphate + Pyrophosphate + Hydrogen ion + L-Methionine + ADP

Metabolites
Adenosine triphosphate; ADP; D-Methionine; Hydrogen ion; L-Methionine; Phosphate; Water

Gene Ontology
Component: cell part; membrane
Function: transporter activity
Process: establishment of localization; transport

References
PMID 9278503, PMID 15919996, PMID 12169620, PMID 16738553

Protein: D-methionine transport system permease protein metI (metI, b0198, UniProt P31547)